MetaCyc pathway: histamine biosynthesis

1 reaction in ModelSEED biochemistry, ordered through shared intermediates.

1. rxn00866 | L-histidine carboxy-lyase (histamine-forming) | 2 H+ + L-Histidine => CO2 + Histamine | EC 4.1.1.22, 4.1.1.28

Classes: Amine and Polyamine Biosynthesis